Zswim4: innate immunity interactions
Curated in InnateDB. Organism: Mus musculus.

Ewsr1 interacts with Zswim4 (physical association). pull down, PMID 20211142